# Sialyl Lewis x
KEGG glycan G05246
Also called: sLex; (Gal)2 (Glc)1 (GlcNAc)1 (LFuc)1 (Neu5Ac)1 (Cer)1

Properties
* Mass: 1127 (Cer)
* Composition: (Gal)2 (Glc)1 (GlcNAc)1 (LFuc)1 (Neu5Ac)1 (Cer)1

References
* Schakel K et al. 6-Sulfo LacNAc, a novel carbohydrate modification of PSGL-1, defines an inflammatory type of human dendritic cells. Immunity 17:289-301 (2002) PMID:12354382
* Alon R et al. Glycolipid ligands for selectins support leukocyte tethering and rolling under physiologic flow conditions. J Immunol 154:5356-66 (1995) PMID:7537307
